1-acyl-sn-glycero-3-phosphoethanolamine (n-C14:0) (cpd26431) in ModelSEED biochemistry

formula C19H40NO7P, charge 0, mass 425.0; SMILES CCCCCCCCCCCCCC(=O)OC[C@@H](O)COP(=O)([O-])OCC[NH3+]; InChIKey RPXHXZNGZBHSMJ-GOSISDBHSA-N

Synonyms: 1-14:0-2-lysophosphatidylethanolamine; 1-myristoyl-sn-glycero-3-phosphoethanolamine; 1-myristoylglycerophosphoethanolamine; 1-tetradecanoyl-sn-glycero-3-phosphoethanolamine; 1-tetradecanoyl-sn-glycero-3-phosphoethanolamine zwitterion; 2-azaniumylethyl (2R)-2-hydroxy-3-(tetradecanoyloxy)propyl phosphate; LPE (14:0/0:0)

MetaCyc CPD0-2147; ChEBI 84299

Consumed in:
- Oleoyl-CoA + 1-acyl-sn-glycero-3-phosphoethanolamine (n-C14:0) <=> CoA + 1-tetradecanoyl-2-(9Z-octadecenoyl)-sn-glycero-3-phosphoethanolamine (rxn51895)
- 1-acyl-sn-glycero-3-phosphoethanolamine (n-C14:0) <=> Aminoethanol + 1-tetradecanoyl-sn-glycero-2,3-cyclic phosphate (rxn54897)